MNXR117026: mitochondrial rRNA MTase 2

Reaction: S-adenosyl-L-homocysteine + a 2'-O-methyluridine2791 in 21S rRNA + H(+) = S-adenosyl-L-methionine + a uridine2791 in 21S rRNA
Mass and charge balanced.
Compounds:
- S-adenosyl-L-homocysteine (MNXM1102167; chebi:57856), C14H20N6O5S, charge 0, SMILES NC1=NC=NC2=C1N=CN2[C@@H]1O[C@H](CSCC[C@H]([NH3+])C(=O)[O-])[C@@H](O)[C@H]1O
- a 2'-O-methyluridine2791 in 21S rRNA (MNXM14368; metacycM:21S-rRNA-2-O-methyluridine2791), C10H12N2O12P2*2, charge -2, SMILES [*]OP(=O)([O-])OC[C@H]1O[C@@H](N2C=CC(=O)NC2=O)[C@H](OC)[C@@H]1OP(=O)([O-])O[*]
- H(+) (MNXM1; mnx:PROTON), H, charge 1, SMILES [H+]
- S-adenosyl-L-methionine (MNXM1363767; chebi:59789), C15H23N6O5S, charge 1, SMILES C[S+](CC[C@H]([NH3+])C(=O)[O-])C[C@H]1O[C@@H](N2C=NC3=C2N=CN=C3N)[C@H](O)[C@@H]1O
- a uridine2791 in 21S rRNA (MNXM14369; metacycM:21S-rRNA-uridine-2791), C9H10N2O12P2*2, charge -2, SMILES [*]OP(=O)([O-])OC[C@H]1O[C@@H](N2C=CC(=O)NC2=O)[C@H](O)[C@@H]1OP(=O)([O-])O[*]
EC numbers: 2.1.1.168 (21S rRNA (uridine(2791)-2'-O)-methyltransferase)

The same reaction in each source database:
- MetaCyc RXN-11580: S-adenosyl-L-methionine + a uridine2791 in 21S rRNA => S-adenosyl-L-homocysteine + a 2'-O-methyluridine2791 in 21S rRNA + H+
- ModelSEED rxn21967 (mitochondrial rRNA MTase 2; 21S rRNA (uridine2791-2'-O)-methyltransferase; 21S rRNA methyltransferase; MRM2 (gene name); RXN-11580.c; S-adenosyl-L-methionine:21S rRNA (uridine2791-2'-O-)-methyltransferase; rRNA MTase 2): S-Adenosyl-L-methionine + 21S-rRNA-uridine-2791 = S-Adenosyl-homocysteine + H+ + 21S-rRNA-2-O-methyluridine2791
